# CDK5 (cyclin dependent kinase 5)

Organism: Homo sapiens
Source: iPTMnet

Substrates (phosphorylation sites) (74):
- AGAP2 (ArfGAP with GTPase domain, ankyrin repeat and PH domain 2): S279 (SIGNOR); PMID 18487454
- AMPH (amphiphysin): S272 (HPRD); S276 (HPRD); S285 (HPRD); PMID 11113134
- APEX1 (apurinic/apyrimidinic endodeoxyribonuclease 1): T233 (RLIMS-P); PMID 21727086
- APP (amyloid beta precursor protein): T743 (HPRD); T724 (HPRD); T668 (neXtProt); T743 (UniProt); PMID 10936190, 15178331, 8764598, 24275569
- AR (androgen receptor): S83 (SIGNOR); PMID 21799006
- ATM (ATM serine/threonine kinase): S794 (SIGNOR); PMID 19151707
- CAMKK2 (calcium/calmodulin dependent protein kinase kinase 2): S137 (neXtProt); S129 (SIGNOR); S133 (SIGNOR); S137 (SIGNOR); PMID 21669867, 22778263
- CDK16 (cyclin dependent kinase 16): S95 (HPRD); S101 (HPRD); S95 (UniProt); PMID 12084709, 18691976
- CDK5R1 (cyclin dependent kinase 5 regulatory subunit 1): S8 (neXtProt); T138 (neXtProt); S8 (SIGNOR); T138 (SIGNOR); S8 (UniProt); T138 (UniProt); PMID 17121855, 18326489
- CDKN1B (cyclin dependent kinase inhibitor 1B): T187 (RLIMS-P); PMID 20810788
- CLOCK (clock circadian regulator): T451 (SIGNOR); T461 (SIGNOR); T451 (UniProt); T461 (UniProt); PMID 24235147
- CORO1A (coronin 1A): T424 (SIGNOR); PMID 26823173
- CRMP1 (collapsin response mediator protein 1): S522 (SIGNOR); T509 (SIGNOR); PMID 18003833, 16611631
- CTNNB1 (catenin beta 1): S191 (UniProt); S246 (UniProt); PMID 17009320
- DAB1 (DAB adaptor protein 1): S491 (HPRD); S515 (HPRD); PMID 12077184
- DCX (doublecortin): S287 (HPRD); S28 (HPRD); S297 (HPRD); S306 (HPRD); S332 (HPRD); S339 (HPRD); T289 (HPRD); T326 (HPRD); T336 (HPRD); S327 (HPRD); S334 (HPRD); T321 (HPRD); T331 (HPRD); PMID 14741103, 15345747
- DNM1 (dynamin 1): S774 (HPRD); S778 (HPRD); PMID 12855954, 18088087, 19651622
- DNMT1 (DNA methyltransferase 1): S154 (SIGNOR); PMID 21565170
- DPYSL2 (dihydropyrimidinase like 2): S522 (RLIMS-P); S522 (SIGNOR); PMID 15483118, 25040932
- DPYSL3 (dihydropyrimidinase like 3): S522 (neXtProt); S518 (SIGNOR); T509 (SIGNOR); T514 (SIGNOR); PMID 16611631
- DRD2 (dopamine receptor D2): S321 (SIGNOR); PMID 24391960
- EPRS1 (glutamyl-prolyl-tRNA synthetase 1): S886 (SIGNOR); S886 (UniProt); PMID 19647514, 21220307, 18669648
- ERBB2 (erb-b2 receptor tyrosine kinase 2): S1174 (neXtProt); PMID 12824184, 17145757
- ERBB3 (erb-b2 receptor tyrosine kinase 3): S1123 (HPRD); T873 (HPRD); PMID 12824184
- EZR (ezrin): T235 (HPRD); T235 (SIGNOR); PMID 12769842
- GPHN (gephyrin): S270 (RLIMS-P); PMID 22778260, 25093719
- GRIN2A (glutamate ionotropic receptor NMDA type subunit 2A): S1232 (HPRD); PMID 11675505
- HTRA2 (HtrA serine peptidase 2): S400 (neXtProt); S400 (SIGNOR); PMID 21701498
- HTT (huntingtin): S1179 (SIGNOR); S1199 (SIGNOR); S1179 (UniProt); S1199 (UniProt); PMID 17611284
- KDR (kinase insert domain receptor): S229 (RLIMS-P); PMID 27438154
- KIF13B (kinesin family member 13B): T506 (RLIMS-P); PMID 23077056
- LMTK2 (lemur tail kinase 2): S1450 (SIGNOR); PMID 22220831
- LRRK2 (leucine rich repeat kinase 2): S1627 (RLIMS-P); PMID 26930193
- MAP2K1 (mitogen-activated protein kinase kinase 1): T286 (HPRD); T286 (neXtProt); PMID 11684694, 18691976
- MAPK10 (mitogen-activated protein kinase 10): T131 (HPRD); T93 (HPRD); T131 (neXtProt); T131 (SIGNOR); PMID 11823425
- MAPT (microtubule associated protein tau): S144 (HPRD); S156 (HPRD); S177 (HPRD); S307 (HPRD); S315 (HPRD); T147 (HPRD); T154 (HPRD); T159 (HPRD); T173 (HPRD); T284 (HPRD); S338 (HPRD); S346 (HPRD); T315 (HPRD); S199 (HPRD); S202 (HPRD); S214 (HPRD); S235 (HPRD); S396 (HPRD); S404 (HPRD); S422 (HPRD); T181 (HPRD); T205 (HPRD); T212 (HPRD); T217 (HPRD); T231 (HPRD); T373 (HPRD); S235 (SIGNOR); S516 (SIGNOR); S519 (SIGNOR); S531 (SIGNOR); S552 (SIGNOR); S713 (SIGNOR); S721 (SIGNOR); T498 (SIGNOR); T522 (SIGNOR); T529 (SIGNOR); T534 (SIGNOR); T548 (SIGNOR); PMID 12226093, 12387894, 1330687, 19413330, 19415658, 7566346, 9199504, 9565682, 9771888, 9832145, 11104762, 12435421 and 14 more
- MEF2A (myocyte enhancer factor 2A): S400 (HPRD); S408 (SIGNOR); S408 (UniProt); PMID 12691662, 12586839
- MEF2C (myocyte enhancer factor 2C): S396 (UniProt); PMID 15340086
- MEF2D (myocyte enhancer factor 2D): S444 (neXtProt); PMID 19812325
- NDEL1 (nudE neurodevelopment protein 1 like 1): S198 (HPRD); S231 (HPRD); S242 (HPRD); T219 (HPRD); T245 (HPRD); PMID 12796778, 19413330, 20068231, 18669648
- NES (nestin): T1299 (HPRD); T315 (HPRD); PMID 12832492, 11278541, 18669648, 20068231
- NFAT5 (nuclear factor of activated T cells 5): T135 (SIGNOR); T135 (UniProt); PMID 21209322
- NOS3 (nitric oxide synthase 3): S114 (SIGNOR); S114 (UniProt); PMID 20213743
- NR3C1 (nuclear receptor subfamily 3 group C member 1): S203 (SIGNOR); S211 (SIGNOR); PMID 17440046
- NUMB (NUMB endocytic adaptor protein): S288 (RLIMS-P); PMID 25403733
- OPRD1 (opioid receptor delta 1): T161 (neXtProt); PMID 19295160
- PAK1 (p21 (RAC1) activated kinase 1): T212 (HPRD); PMID 11604394, 19413330, 19664994, 19664995, 20058876
- PIK3C3 (phosphatidylinositol 3-kinase catalytic subunit type 3): T159 (SIGNOR); T668 (SIGNOR); PMID 20513426
- PIP5K1C (phosphatidylinositol-4-phosphate 5-kinase type 1 gamma): S650 (HPRD); S650 (SIGNOR); S650 (UniProt); PMID 17290217, 15738269
- PMAIP1 (phorbol-12-myristate-13-acetate-induced protein 1): S13 (SIGNOR); PMID 21145489
- PPP1CA (protein phosphatase 1 catalytic subunit alpha): T320 (neXtProt); T320 (SIGNOR); PMID 17202132, 12202491
- PPP1R1A (protein phosphatase 1 regulatory inhibitor subunit 1A): S67 (neXtProt); PMID 11278334
- PPP1R1B (protein phosphatase 1 regulatory inhibitor subunit 1B): T75 (HPRD); T39 (HPRD); T75 (RLIMS-P); T75 (UniProt); PMID 10604473, 11013232, 22820052
- PPP1R2 (protein phosphatase 1 regulatory inhibitor subunit 2): T73 (HPRD); PMID 11320080
- PRKN (parkin RBR E3 ubiquitin protein ligase): S131 (SIGNOR); PMID 17327227
- PSEN1 (presenilin 1): T354 (HPRD); T354 (SIGNOR); PMID 12056836
- PTK2 (protein tyrosine kinase 2): S732 (SIGNOR); PMID 12941275
- PTPN2 (protein tyrosine phosphatase non-receptor type 2): S304 (HPRD); PMID 15030318, 18669648, 18767875, 19413330, 19651622, 20068231
- PXN (paxillin): S244 (UniProt); PMID 18042622
- RASGRF2 (Ras protein specific guanine nucleotide releasing factor 2): S737 (UniProt); PMID 15128856
- RB1 (RB transcriptional corepressor 1): S811 (SIGNOR); PMID 15741232
- SH3GLB1 (SH3 domain containing GRB2 like, endophilin B1): T145 (UniProt); PMID 21499257
- SIRT2 (sirtuin 2): S368 (UniProt); PMID 17488717
- SRC (SRC proto-oncogene, non-receptor tyrosine kinase): S75 (HPRD); S75 (SIGNOR); S75 (UniProt); PMID 10544291, 18691976, 19415658, 21442427
- STAT3 (signal transducer and activator of transcription 3): S727 (RLIMS-P); S727 (SIGNOR); PMID 23941877, 15096606
- STMN1 (stathmin 1): S38 (SIGNOR); PMID 20630875
- STXBP2 (syntaxin binding protein 2): T572 (SIGNOR); PMID 17716669
- SYN1 (synapsin I): S551 (HPRD); S553 (HPRD); S62 (HPRD); S67 (HPRD); S551 (SIGNOR); S553 (SIGNOR); PMID 8702879, 10880969
- TLN1 (talin 1): S425 (SIGNOR); PMID 19363486
- TP53 (tumor protein p53): S315 (HPRD); S33 (HPRD); S33 (RLIMS-P); S46 (RLIMS-P); S15 (SIGNOR); S20 (SIGNOR); S33 (SIGNOR); S46 (SIGNOR); S15 (UniProt); S33 (UniProt); S46 (UniProt); PMID 10884347, 12064478, 17287340, 19413330, 19664995, 11483158, 17117479, 17591690, 10570149, 11740489
- TPPP (tubulin polymerization promoting protein): S160 (UniProt); S18 (UniProt); T14 (UniProt); PMID 17693641
- TPX2 (TPX2 microtubule nucleation factor): S486 (SIGNOR); PMID 31272499
- VIM (vimentin): S56 (UniProt); PMID 16964243
- WASF1 (WASP family member 1): S310 (HPRD); S397 (HPRD); S441 (HPRD); PMID 16862120
